Turner Syndrome
Organism: Homo sapiens
Source: DisGeNet, disease

Members (5):
1. CAT, GH1, NOS2, SOD1, SOD2